Organism: Nostoc sp. (strain PCC 7120 / SAG 25.82 / UTEX 2576)

Member: 7,8-didemethyl-8-hydroxy-5-deazariboflavin synthase, gene cofG (alr3573), UniProt Q8YR77, EC 4.3.1.32
  5-amino-5-(4-hydroxybenzyl)-6-(D-ribitylimino)-5,6-dihydrouracil + S-adenosyl-L-methionine = 7,8-didemethyl-8-hydroxy-5-deazariboflavin + 5'-deoxyadenosine + L-methionine + NH4(+) + H(+) [RHEA:55204]
  Cofactors: [4Fe-4S] cluster
  Function: Catalyzes the radical-mediated synthesis of 7,8-didemethyl-8-hydroxy-5-deazariboflavin from 5-amino-5-(4-hydroxybenzyl)-6-(D-ribitylimino)-5,6-dihydrouracil.
  Evidence for the pathway: by sequence model
Member: 5-amino-6-(D-ribitylamino)uracil--L-tyrosine 4-hydroxyphenyl transferase, gene cofH (alr4129), UniProt Q8YPR3, EC 2.5.1.147
  5-amino-6-(D-ribitylamino)uracil + L-tyrosine + S-adenosyl-L-methionine = 5-amino-5-(4-hydroxybenzyl)-6-(D-ribitylimino)-5,6-dihydrouracil + 2-iminoacetate + 5'-deoxyadenosine + L-methionine + H(+) [RHEA:55200]
  Cofactors: [4Fe-4S] cluster
  Function: Catalyzes the radical-mediated synthesis of 5-amino-5-(4-hydroxybenzyl)-6-(D-ribitylimino)-5,6-dihydrouracil from 5-amino-6-(D-ribitylamino)uracil and L-tyrosine.
  Evidence for the pathway: by sequence model

Pathway: coenzyme F0 biosynthesis (cofactor biosynthesis) in Nostoc sp. (strain PCC 7120 / SAG 25.82 / UTEX 2576).
